Pathway figure: Breast cancer: molecular mechanisms of underlying resistance and therapeutic approaches
Paper: Breast cancer: molecular mechanisms of underlying resistance and therapeutic approaches. Muhammad Tufail, et al. Am J Cancer Res. 2022;12(7):2920-2949. PMC9360230, F4

Caption: HER2 is a cancer-causing gene with four membrane tyrosine kinase receptors (HER1-HER4), a molecular switch, and more than ten ligands. Ligand binding causes a conformational change in HER1, HER3, and HER4 that facilitates homo- or heterodimerization with another family member. HER2, which is gene-amplified and/or overexpressed in 20% of breast cancers, lacks a ligand and lies in an open conformation in the membrane. Due to its heterodimerization capability and increased expression, HER2 activates itself by homodimerizing with other ligand-bound HER members. In response to dimerization of the HER receptors, their TKs are activated. This initiates a phosphorylation cascade, which triggers downstream signaling pathways, including Ras/p42/44 MAPK and PI3K/AKT. By modifying and phosphorylating transcription factors and other parts of the transcription and cell-cycle machinery, downstream kinases stimulate the transcriptional and cell-cycle machinery. As a result, tumor cells can be stimulated to proliferate, survive, become angiogenic, and metastatic. Because HER3’s TK is inactive (X), the downstream signaling pathway can only be activated by heterodimerization with other HER members. According to the FDA, the HER2-targeted drugs approved for treating HER2+ breast cancer are trastuzumab, pertuzumab, trastuzumab DMT-1, and lapatinib.
